Reaction: glycine:NAD+ oxidoreductase (deaminating)
KEGG reaction R00365

Equation
Glycine + H2O + NAD+ <=> Glyoxylate + Ammonia + NADH + H+

Compounds
  H2O (C00001, H2O)
  NAD+ (C00003, C21H28N7O14P2)
  NADH (C00004, C21H29N7O14P2)
  Ammonia (C00014, NH3)
  Glycine (C00037, C2H5NO2)
  Glyoxylate (C00048, C2H2O3)
  H+ (C00080, H)

Substrate-product pairs
  NAD+ / NADH (RC00001)
  Glycine / Glyoxylate (RC00018)
  Ammonia / Glycine (RC02834)

Enzymes
  alanine dehydrogenase (EC 1.4.1.1)
  glycine dehydrogenase (EC 1.4.1.10)

Cross-references
  RHEA: 15724
